Pathway figure: Schematic model for molecular mechanisms underlying aging modulatory effects on NKA isoforms
Paper: The Influence of Na+, K+-ATPase on Glutamate Signaling in Neurodegenerative Diseases and Senescence. Paula F. Kinoshita, et al. Front Physiol. 2016;7:195. PMC4890531, F2

Caption: Schematic model for molecular mechanisms underlying aging modulatory effects on NKA isoforms. Aging can either increase the production of ROS, such as superoxide radical and hydrogen peroxide, or induce NO• release by impairing Ca2+ homeostasis and subsequently increasing intracellular Ca2+ (nNOS-mediated NO• production). NO• is a free radical and can generate peroxynitrite, which may cause neurotoxicity by lipid peroxidation, mitochondria disruption, mutations of DNA and proteins, apoptosis and impairment of α1 activity. Strategies that induce NMDA activation can also activate the cGMP pathway, which, in turn, may lead to neuroprotective signaling, partly by upregulating α2 and α3 (cGMP, cyclic GMP; GLU, glutamate; NKA, Na+,K+-ATPase).
